KCNC2
Organism: Homo sapiens
Identifier: Q96PR1
Protein name: Voltage-gated potassium channel KCNC2

Regulation collected from pathway and interaction resources:
E2F4 (Transcription factor E2F4) regulates transcription of KCNC2 [HTRIdb; PMID 17531812]
TP73 (Tumor protein p73) regulates transcription of KCNC2 [HTRIdb; PMID 21245298]

Intercellular roles and location: intracellular, ion channel, plasma membrane, receptor, transmembrane, transporter